EC 2.4.2.44: S-methyl-5'-thioinosine phosphorylase

Reaction catalysed:
- S-methyl-5'-thioinosine + phosphate = 5-(methylsulfanyl)-alpha-D-ribose 1-phosphate + hypoxanthine
Other names: methylthioinosine phosphorylase; MTI phosphorylase
Comments:
- No activity with S-methyl-5'-thioadenosine.
- The catabolism of of 5'-methylthioadenosine in Pseudomonas aeruginosa involves deamination to S-methyl-5'-thioinosine (EC 3.5.4.31) and phosphorolysis to hypoxanthine.
Class: Transferases (EC 2.-.-.-) > Glycosyltransferases (EC 2.4.-.-) > Pentosyltransferases (EC 2.4.2.-)
Rhea reactions: S-methyl-5'-thioinosine + phosphate = 5-(methylsulfanyl)-alpha-D-ribose 1-phosphate + hypoxanthine (RHEA:30643)
Pathways recorded on its proteins:
- Purine metabolism; purine nucleoside salvage (12)

Swiss-Prot proteins (12 in 12 organisms):
- Methanocaldococcus jannaschii (strain ATCC 43067 / DSM 2661 / JAL-1 / JCM 10045 / NBRC 100440) (Methanococcus jannaschii): MJ0060 (Q60367)
- Methanopyrus kandleri (strain AV19 / DSM 6324 / JCM 9639 / NBRC 100938): MK0021 (Q8TZB4)
- Methanosarcina acetivorans (strain ATCC 35395 / DSM 2834 / JCM 12185 / C2A): MA_1409 (Q8TQX8)
- Methanothermobacter thermautotrophicus (strain ATCC 29096 / DSM 1053 / JCM 10044 / NBRC 100330 / Delta H) (Methanobacterium thermoautotrophicum): MTH_1596 (O27633)
- Plasmodium falciparum: PNP (Q8T9Z7)
- Plasmodium falciparum (isolate 3D7): PNP (Q8I3X4)
- Pseudomonas aeruginosa (strain ATCC 15692 / DSM 22644 / CIP 104116 / JCM 14847 / LMG 12228 / 1C / PRS 101 / PAO1): PA3004 (Q9HZK1)
- Pseudomonas syringae pv. tomato (strain ATCC BAA-871 / DC3000): PSPTO_3506 (Q87ZC3)
- Thermodesulfovibrio yellowstonii (strain ATCC 51303 / DSM 11347 / YP87): THEYE_A0977 (B5YKP5)
- Xanthomonas campestris pv. campestris (strain ATCC 33913 / DSM 3586 / NCPPB 528 / LMG 568 / P 25): XCC1285 (Q8PB40)
- Xylella fastidiosa (strain 9a5c): XF_2353 (Q9PAZ2)
- Xylella fastidiosa (strain Temecula1 / ATCC 700964): mtnP (Q87BR7)
